TOX2: pathway-derived functional interactions
Reactome functional interaction network. Organism: Homo sapiens.

- TOX2 is acted on by [expression control] JUN.